Pathway: 7,8-dihydroneopterin triphosphate biosynthesis
Organism: Rhodopseudomonas palustris (strain TIE-1)

Class: Cofactor biosynthesis

Sub-pathway: 7,8-dihydroneopterin triphosphate from GTP
Step 1 of 1: GTP cyclohydrolase 1, gene folE (Rpal_3872), UniProt B3QE25, EC 3.5.4.16
  GTP + H2O = 7,8-dihydroneopterin 3'-triphosphate + formate + H(+) [RHEA:17473]
  Evidence for the pathway: by sequence model
